anhydromuropeptides recycling I

15 reactions in ModelSEED biochemistry, ordered through shared intermediates.

1. D-Glucosamine 1-phosphate 1,6-phosphomutase (rxn01485): D-Glucosamine1-phosphate <=> D-Glucosamine phosphate. EC 5.4.2.10; dG'0 -0.8 +/- 0.1 kcal/mol (openTECR)
2. N-Acetyl-D-glucosamine-6-phosphate amidohydrolase (rxn01484): H2O + N-Acetyl-D-glucosamine 6-phosphate <=> Acetate + D-Glucosamine phosphate. EC 3.5.1.25
3. Acetyl-CoA:D-glucosamine-1-phosphate N-acetyltransferase (rxn03638): Acetyl-CoA + D-Glucosamine1-phosphate <=> CoA + H+ + N-Acetyl-D-glucosamine1-phosphate. EC 2.3.1.157
4. UTP:N-acetyl-alpha-D-glucosamine-1-phosphate uridylyltransferase (rxn00293): UTP + H+ + N-Acetyl-D-glucosamine1-phosphate <=> PPi + UDP-N-acetylglucosamine. EC 2.7.7.23; dG'0 0.4 +/- 0.0 kcal/mol (openTECR)
5. Phosphoenolpyruvate:UDP-N-acetyl-D-glucosamine 1-carboxyvinyl-transferase (rxn00461): UDP-N-acetylglucosamine + Phosphoenolpyruvate <=> Phosphate + UDP-N-acetylglucosamine enolpyruvate. EC 2.5.1.7
6. UDP-N-acetylmuramate:NADP+ oxidoreductase (rxn02285): NADPH + H+ + UDP-N-acetylglucosamine enolpyruvate => NADP + UDP-MurNAc. EC 1.1.1.158, 1.3.1.98; dG'0 -15.4 +/- 0.4 kcal/mol (eQuilibrator)
7. RXN0-2361.c (rxn26012): ATP + UDP-MurNAc + L-Ala-D-Glu-meso-A2pm <=> ADP + Phosphate + H+ + UDP-N-acetylmuramoyl-L-alanyl-D-gamma-glutamyl-meso-2-6-diaminopimelate. EC 6.3.2.-; dG'0 -6.2 +/- 0.5 kcal/mol (eQuilibrator)
8. unnamed reaction (rxn41830): ATP + UDP-MurNAc + L-Ala-gamma-D-Glu-Dap <=> ADP + Phosphate + H+ + UDP-N-acetylmuramoyl-L-alanyl-D-gamma-glutamyl-meso-2-6-diaminopimelate. EC 6.3.2.45; dG'0 -6.2 +/- 0.5 kcal/mol (eQuilibrator)
9. murein hydrolase (rxn26147): H2O + GlcNAc-1,6-anhMurNAc-L-Ala-gamma-D-Glu-DAP-D-Ala <=> N-acetyl-beta-D-glucosamine(anhydrous)-N-acetylmuramate + L-Ala-gamma-D-Glu-DAP-D-Ala. EC 3.5.1.28; dG'0 -0.9 +/- 0.5 kcal/mol (eQuilibrator)
10. RXN0-5226.c (rxn26149): H2O + N-acetyl-beta-D-glucosamine(anhydrous)-N-acetylmuramate => N-Acetyl-beta-D-glucosamine + 1,6-Anhydro-N-acetyl-beta-muramate. EC 3.2.1.52; dG'0 -3.1 +/- 0.5 kcal/mol (eQuilibrator)
11. ATP:1,6-anhydro-N-acetylmuramate 6-phosphotransferase (rxn16484): H2O + ATP + 1,6-Anhydro-N-acetyl-beta-muramate <=> ADP + H+ + N-Acetyl-beta-muramate 6-phosphate. EC 2.7.1.170
12. N-acetylmuramate 6-phosphate hydro-lyase (N-acetyl-D-glucosamine 6-phosphate forming) (rxn15745): H2O + N-Acetyl-beta-muramate 6-phosphate <=> D-Lactate + N-Acetyl-D-glucosamine 6-phosphate. EC 4.2.1.126
13. Acetyl-CoA:D-glucosamine-1-phosphate N-acetyltransferase (rxn33581): Acetyl-CoA + D-Glucosamine1-phosphate <=> CoA + H+ + N-Acetyl-alpha-D-glucosamine 1-phosphate. EC 2.3.1.157
14. N-acetylglucosamine-1-phosphate uridyltransferase (rxn28025): UTP + H+ + N-Acetyl-alpha-D-glucosamine 1-phosphate <=> PPi + UDP-N-acetylglucosamine. EC 2.7.7.23; dG'0 0.4 +/- 0.0 kcal/mol (openTECR)
15. muramoyltetrapeptide carboxypeptidase (rxn26150): H2O + L-Ala-gamma-D-Glu-DAP-D-Ala <=> D-Alanine + L-Ala-gamma-D-Glu-Dap. EC 3.4.17.13; dG'0 -2.1 +/- 0.7 kcal/mol (eQuilibrator)

Classes: Anhydromuropeptide Recycling; Sugar Derivative Degradation; Secondary Metabolite Degradation; Degradation/Utilization/Assimilation